Source: MiMeDB, the Microbial Metabolites Database

Reactions (main precursor => main product)
Hydrogen Ion => diphosphate; enzyme: Long-chain-fatty-acid--AMP ligase FadD28; found in 5 microbes, among them Mycobacterium marinum, Mycobacterium tuberculosis, Mycobacterium bovis; source RHEA

Reaction type: Ligation; Reduction